Pathway figure: RGS Proteins as Critical Regulators of Motor Function and Their Implications in Parkinson’s Disease
Paper: RGS Proteins as Critical Regulators of Motor Function and Their Implications in Parkinson’s Disease. Katelin E. Ahlers-Dannen, et al. Mol Pharmacol. 2020 Dec;98(6):730-738. PMC7662528, F6
Candidate Homo sapiens genes, from OCR of the figure and alias matching: RGS10, FADD, TLR4

Caption: Model of RGS10’s role in modulating SNc DA neuron survival. TNFα, an inflammatory factor, can induce neuronal cell death through activation of the TNFR-Fas–associated protein with death domain (FADD)-caspase pathway. Cell culture studies suggest that PKA phosphorylated RGS10 directly promotes MN9D DA cell survival by potentiating PKA-mediated CREB activation and prosurvival gene (Bcl-2) expression. However, RGS10 may also promote cell survival indirectly by inhibiting TNFR/TLR4 (LPS receptor)-NF-кB–mediated inflammatory factor (i.e., TNFα) expression by microglia, the brain’s resident immune cells. Whether acting directly or indirectly to promote DA cell survival, TNFα works to counteract RGS10’s positive effects by reducing its expression. This diagram depicts a microglial cell (tan) in close association with a DA neuron (blue) in the SNc. However, the role of RGS10 SNc DA neurons in vivo has yet to be directly examined. FADD, Fas-associated protein with death domain; LPS, bacterial lipopolysaccharides; TLR4, toll-like receptor 4.
